B-Raf activation signaling ( GPCR signaling (G alpha s, Epac and ERK) )

Organism: Homo sapiens
Source: INOH (Pathway Commons 12) MI0012694

Child pathways:
- Rap1 activation signaling (through cAMP and Epac) ( GPCR signaling (G alpha s, Epac and ERK) ) (followed by: )

References, PMID: 11752597

Steps in order:

Step 1: Activation
Inputs: B-Raf
Outputs: B-Raf_act
Takes place in: plasma membrane (extrinsic to internal side of plasma membrane)
Regulated by: Rap1 [plasma membrane (intrinsic to internal side of plasmamembrane)] | Rap1 [integral component of plasma membrane]
Where:
  B-Raf: any of BRAF
  B-Raf_act: any of BRAF
  Rap1: any of RAP1A, RAP1B
References, PMID: 9247123, 11752597
Follows, from another pathway: Rap1 activation signaling (through cAMP, PKA, Cbl and C3G) ( GPCR signaling (G alpha s, PKA and ERK) )

Genes (sub-pathways included) (5): BRAF, RAP1A, RAP1B, RAPGEF3, RAPGEF4